Type: protein
Organism: Homo sapiens

Curated causal relations that act on it:
STXBP2 (Syntaxin-binding protein 2) up-regulates the activity of [this protein] by binding.
  Evidence (PMID 28265073; Homo sapiens, T-lymphocyte): Strikingly, addition of Munc18-2 substantially and selectively facilitates complete fusion mediated by lipid-anchored [this protein] by promoting and stabilizing the assembly of SNARE complexes.

Regulated entity: STX11
Identifier: O75558
Protein name: Syntaxin-11